Network: Cholesterol biosynthesis
KEGG network element N01624, Homo sapiens
Type: Reference

[Definition]
Farnesyl-PP -- FDFT1 >> SQLE >> LSS >> CYP51A1 >> (TM7SF2,LBR) >> MSMO1 >> NSDHL >> HSD17B7 >> DHCR24 >> EBP >> SC5D -> 7-DHC -- DHCR7 -> Cholesterol

[Steps]
(1) Farnesyl-PP (trans, trans-Farnesyl diphosphate) is converted or moved to 7-DHC (7-Dehydrocholesterol) by FDFT1, then SQLE, then LSS, then CYP51A1, then (TM7SF2,LBR), then MSMO1, then NSDHL, then HSD17B7, then DHCR24, then EBP, then SC5D.
(2) 7-DHC is converted or moved to Cholesterol by DHCR7.

[Metabolites]
  trans,trans-Farnesyl diphosphate (C00448)
  7-Dehydrocholesterol (C01164)
  Cholesterol (C00187)

[Genes]
  FDFT1; farnesyl-diphosphate farnesyltransferase 1 (GeneID 2222)
  SQLE; squalene epoxidase (GeneID 6713)
  LSS; lanosterol synthase (GeneID 4047)
  CYP51A1; cytochrome P450 family 51 subfamily A member 1 (GeneID 1595)
  TM7SF2; transmembrane 7 superfamily member 2 (GeneID 7108)
  LBR; lamin B receptor (GeneID 3930)
  MSMO1; methylsterol monooxygenase 1 (GeneID 6307)
  NSDHL; NAD(P) dependent steroid dehydrogenase-like (GeneID 50814)
  HSD17B7; hydroxysteroid 17-beta dehydrogenase 7 (GeneID 51478)
  DHCR24; 24-dehydrocholesterol reductase (GeneID 1718)
  EBP; EBP cholestenol delta-isomerase (GeneID 10682)
  SC5D; sterol-C5-desaturase (GeneID 6309)
  DHCR7; 7-dehydrocholesterol reductase (GeneID 1717)

[Network maps]
  Cholesterol biosynthesis (nt06034)

[Pathways]
  Steroid biosynthesis (hsa00100)
